Reaction catalysed:
- (2E,6E)-farnesyl diphosphate = viridiflorene + diphosphate
Rhea reactions: (2E,6E)-farnesyl diphosphate = viridiflorene + diphosphate (RHEA:31811)
Cofactors recorded on its proteins: Mg(2+) (6), Mn(2+) (1)
Pathways recorded on its proteins:
- Secondary metabolite biosynthesis; terpenoid biosynthesis (2)

Swiss-Prot proteins (6 in 4 organisms):
- Cyclocybe aegerita (Black poplar mushroom) (Agrocybe aegerita): Agr2 (A0A5Q0QNJ2), Agr5 (A0A5Q0QSI8)
- Piloderma croceum (strain F 1598): PILCRDRAFT_825684 (A0A0C3FBR2)
- Solanum lycopersicum (Tomato) (Lycopersicon esculentum): TPS31 (G5CV46), TPS32 (G5CV45)
- Sphaerobolus stellatus (strain SS14): M422DRAFT_47084 (A0A0C9VD04)

This is EC 4.2.3.88, viridiflorene synthase.
Other names: TPS31
Class: Lyases (EC 4.-.-.-) > Carbon-oxygen lyases (EC 4.2.-.-) > Acting on phosphates (EC 4.2.3.-)
Comments:
- Viridiflorene is the only product of this enzyme from Solanum lycopersicum.
